MNXR184065: reaction in the MetaNetX namespace

Reaction: N(6)-(dimethylallyl)adenosine 5'-phosphate + Reduced flavin + O2 = 9-ribosyl-trans-zeatin 5'-phosphate + Flavin + H2O
Not balanced or not checked.

The same reaction in each source database:
- ModelSEED rxn41453: O2 + Isopentenyl-AMP + Reduced flavin = H2O + H+ + Flavin + trans-Zeatin riboside monophosphate
